MNXR198066: (2E,6E)-farnesyl-diphosphate diphosphate-lyase (cyclizing, (+)-sativene-forming)

Reaction: diphosphate + (+)-sativene = (2E,6E)-farnesyl diphosphate
Mass and charge balanced.
Compounds:
- diphosphate (MNXM11; chebi:33019), HO7P2, charge -3, SMILES [H]OP(=O)([O-])OP(=O)([O-])[O-]
- (+)-sativene (MNXM732554; chebi:231783), C15H24, charge 0, SMILES C=C1[C@H]2CC[C@@H]3[C@H]2[C@H](C(C)C)CC[C@]13C
- (2E,6E)-farnesyl diphosphate (MNXM1363833; chebi:175763), C15H25O7P2, charge -3, SMILES CC(C)=CCC/C(C)=C/CC/C(C)=C/COP(=O)([O-])OP(=O)([O-])[O-]
EC numbers: 4.2.3.129 ((+)-sativene synthase)

The same reaction in each source database:
- KEGG R10008 ((2E,6E)-farnesyl-diphosphate diphosphate-lyase (cyclizing, (+)-sativene-forming)): trans,trans-Farnesyl diphosphate <=> (+)-Sativene + Diphosphate
- Rhea 33119: (2E,6E)-farnesyl diphosphate = (+)-sativene + diphosphate
- ModelSEED rxn39965 ((2E,6E)-farnesyl-diphosphate diphosphate-lyase (cyclizing, (+)-sativene-forming)): Farnesyldiphosphate = PPi + H+ + (+)-Sativene
